Pathway figure: A suggested model describing the antidepressant mechanism of ARN-3236
Paper: The Selective SIK2 Inhibitor ARN-3236 Produces Strong Antidepressant-Like Efficacy in Mice via the Hippocampal CRTC1-CREB-BDNF Pathway. Yue Liu, et al. Front Pharmacol. 2020;11:624429. PMC7840484, FIGURE 13

Caption: Schematic representation of a suggested model describing the antidepressant mechanism of ARN-3236. Chronic stress significantly promoted the expression of hippocampal SIK2, which phosphorylates cytoplasmic CRTC1 and prevents its nuclear translocation, leading to decreased CRTC1-CREB binding in the hippocampus. Due to the deficiency in CRTC1-CREB supporting, the levels of BDNF biosynthesis as well as its downstream signaling cascades (MAPK/ERK, PI3L/AKT and CaMK/CaMKIV pathways) are fully down-regulated, resulting in depression. ARN-3236 produces antidepressant-like actions by preventing the chronic stress-induced effects on the hippocampal SIK2-CRTC1-CREB-BDNF pathway.
